# Amprenavir
KEGG compound C08086

Properties
- Formula: C25H35N3O6S
- Exact mass: 505.2247
- Mol weight: 505.63

Classification
- Prodrugs [br08324.html]

Comment
- Same as: D00894

Cross-references
- CAS: 161814-49-9
- PubChem: 10286
- ChEBI: 40050
- PDB-CCD: 478[PDBj]
- J-GLOBAL: J674.601B
